TRM82 (SGD:S000002572)
Organism: Saccharomyces cerevisiae S288C
Type: Gene Ontology causal activity model

Annotated activities:
- TRM82 has enzyme activator activity [direct assay: PMID 17382321]
- TRM82 acts in tRNA (guanine-N7)-methylation [mutant phenotype: PMID 12403464]
Other statements:
- TRM82 (located in cytosol) [direct assay: PMID 22932476]
- TRM82 (located in nucleus) [high throughput direct assay: PMID 14562095]
- TRM82 (part of tRNA (m7G46) methyltransferase complex) [direct assay: PMID 12403464]
- tRNA (guanine-N7)-methylation
- tRNA (m7G46) methyltransferase complex